Interpreting terminal selectivity in undirected C(sp3)–H functionalization: kinetic insights and mechanistic implications
Interpreting terminal selectivity in undirected C(sp3)–H functionalization: kinetic insights and mechanistic implications. Jia-Lin Tu, et al. Chem Sci. 2026 Jun 16;17(30). PMC13284833, F13

Steric effects in the σ-bond metathesis pathway. (A) Sc-catalyzed terminal C–H deuteration: (a) fundamental mechanism, (b) steric-controlled terminal deuteration, (c) steric control of the transition state. (B) Re-catalyzed terminal C–H borylation: (a) reaction overview & examples, (b) proposed catalytic cycle, (c) origin of regioselectivity via steric control. (C) Terminal C–H activation and iodination of n-pentane mediated by a tungsten nitrosyl complex. (D) Density functional theory calculations on the n-pentane terminal iodination

Automatic matches of the figure's words to Homo sapiens gene names (unchecked): CP, SCD, ETS1, ETS2
